LCMT1-AS2 (Homo sapiens): relations recorded in Comparative Toxicogenomics Database

LCMT1-AS2 is affected by Lactic Acid [PMID 30851411].